SUC and RTM1 Scer telomeric genes
Organism: Saccharomyces cerevisiae S288C
Type: Gene Ontology causal activity model
Gene products: RTM1, S000029531, S000029532, S000029533, S000029534, S000029535

Activities:
1. activity of RTM1 [GO_REF:0000015]
   occurs in: membrane [PMID 12192589]
   part of: biological_process [GO_REF:0000015]
2. beta-fructofuranosidase activity, enabled by S000029531 [PMID 2834091]
   occurs in: extracellular region [PMID 2834091]
   part of: sucrose catabolic process [PMID 2834091]
3. beta-fructofuranosidase activity, enabled by S000029532 [PMID 2834091]
   occurs in: extracellular region [PMID 2834091]
   part of: sucrose catabolic process [PMID 2834091]
4. beta-fructofuranosidase activity, enabled by S000029533 [PMID 2834091]
   occurs in: extracellular region [PMID 2834091]
   part of: sucrose catabolic process [PMID 2834091]
5. beta-fructofuranosidase activity, enabled by S000029534 [PMID 2834091]
   occurs in: extracellular region [PMID 2834091]
   part of: sucrose catabolic process [PMID 2834091]
6. beta-fructofuranosidase activity, enabled by S000029535 [PMID 7040164]
   occurs in: extracellular region [PMID 7040164]
   part of: sucrose catabolic process [PMID 7040164]